Pyrroline-5-carboxylate reductase (proC, PA0393); also called P5C reductase, P5CR

Organism: Pseudomonas aeruginosa PAO1
Location: Cytoplasm
General function: Involved in oxidation-reduction process
Specific function: L-proline + NAD(P)(+) = 1-pyrroline-5- carboxylate + NAD(P)H

Reactions
1-Pyrroline-5-carboxylic acid + Hydrogen ion + NADPH + L-D-1-Pyrroline-5-carboxylic acid => NADP + L-Proline

Metabolites
(S)-1-pyrroline-5-carboxylate; Hydrogen ion; Hydroxyproline; L-D-1-Pyrroline-5-carboxylic acid; L-Proline; NAD; NADH; NADP; NADPH; Pyrroline hydroxycarboxylic acid

Gene Ontology
Function: binding; catalytic activity; oxidoreductase activity; oxidoreductase activity, acting on the CH-NH group of donors; oxidoreductase activity, acting on the CH-NH group of donors, NAD or NADP as acceptor; pyrroline-5-carboxylate reductase activity
Process: cellular amino acid and derivative metabolic process; cellular amino acid metabolic process; cellular metabolic process; glutamine family amino acid metabolic process; metabolic process; oxidation reduction; proline biosynthetic process; proline metabolic process